Isoalangiside
KEGG compound C11815

Properties:
* Formula: C25H31NO10
* Exact mass: 505.1948
* Mol weight: 505.51

Reactions:
* Demethylisoalangiside <=> Isoalangiside (R05890)

Pathways:
* Isoquinoline alkaloid biosynthesis (map00950)

Cross-references:
* CAS: 57128-91-3
* PubChem: 13979
* ChEBI: 5980
* KNApSAcK: C00027550
* NIKKAJI: J690.452A
